MNXR175459: 3'-phosphoadenosine-5'-phosphosulfate-cerebroside sulfotransferase

Reaction: adenosine 3',5'-bisphosphate + Sulfatide = 3'-phosphoadenylyl sulfate + A-GALACTOSYLCERAMIDE
Not balanced or not checked.
Compounds:
- adenosine 3',5'-bisphosphate (MNXM1103458; chebi:58343), C10H11N5O10P2, charge -4, SMILES NC1=NC=NC2=C1N=CN2[C@@H]1O[C@H](COP(=O)([O-])[O-])[C@@H](OP(=O)([O-])[O-])[C@H]1O
- Sulfatide (MNXM727408; keggC:C06125), C25H46NO11S*, charge 0, SMILES [*]C(=O)NC(CO[C@@H]1O[C@H](CO)[C@H](O)[C@H](OS(=O)(=O)O)[C@H]1O)C(O)/C=C/CCCCCCCCCCCCC
- 3'-phosphoadenylyl sulfate (MNXM1104555; chebi:58339), C10H11N5O13P2S, charge -4, SMILES NC1=NC=NC2=C1N=CN2[C@@H]1O[C@H](COP(=O)([O-])OS(=O)(=O)[O-])[C@@H](OP(=O)([O-])[O-])[C@H]1O
- A-GALACTOSYLCERAMIDE (MNXM728862; seedM:cpd22221), C25H46NO8*, charge 0, SMILES [*]C(=O)N[C@@H](CO[C@@H]1O[C@H](CO)[C@H](O)[C@H](O)[C@H]1O)[C@H](O)/C=C/CCCCCCCCCCCCC
EC numbers: 2.8.2.11 (galactosylceramide sulfotransferase)

The same reaction in each source database:
- ModelSEED rxn19751 (3'-phosphoadenosine-5'-phosphosulfate-cerebroside sulfotransferase; 3'-phosphoadenylyl-sulfate:galactosylceramide 3'-sulfotransferase; GALACTOSYLCERAMIDE-SULFOTRANSFERASE-RXN.c; GSase; galactocerebroside sulfotransferase; galactolipid sulfotransferase; galactosylceramide sulfotransferase; glycolipid sulfotransferase; glycosphingolipid sulfotransferase): 3-phosphoadenylylsulfate + A-GALACTOSYLCERAMIDE = Adenosine 3-5-bisphosphate + H+ + Sulfatide
